BsdA regulon
Bacillus amyloliquefaciens FZB42, RegPrecise 3

Biological process: Salicylic acid resistance
Effector: Salicylate
Regulator family: LysR
Regulator locus tag: RBAM_003790
Regulog: BsdA - Bacillales
Regulator type: Transcription factor
Regulation mode: repressor (activator)
Size: 5 genes in 2 operons
Method: comparative genomics reconstruction; positions are relative to the first gene's start codon

Regulated operons:
Operon bsdB-bsdC-bsdD1-bsdD2
  Site: ATACCTTTAAGGTAT at -64 (score 6.2)
  bsdB (RBAM_003800): 4-hydroxybenzoate decarboxylase subunit B (EC 4.1.1.61)
  bsdC (RBAM_003810): 4-hydroxybenzoate decarboxylase C (EC 4.1.1.61)
  bsdD1 (RBAM_003820): 4-hydroxybenzoate decarboxylase D (EC 4.1.1.61)
  bsdD2 (RBAM_003830): 4-hydroxybenzoate decarboxylase D (EC 4.1.1.61)
Operon bsdA
  Site: ATACCTTAAAGGTAT at -36 (score 6.2)
  bsdA (RBAM_003790): Transcriptional regulator of salicylic acid resistance, LysR family
